Pathway: UDP-N-acetyl-alpha-D-glucosamine biosynthesis
Organism: Lactiplantibacillus plantarum (strain ATCC BAA-793 / NCIMB 8826 / WCFS1) (Lactobacillus plantarum)

Class: Nucleotide-sugar biosynthesis

Sub-pathway: N-acetyl-alpha-D-glucosamine 1-phosphate from alpha-D-glucosamine 6-phosphate (route II)
Step 2 of 2: Bifunctional protein GlmU, gene glmU (lp_0467), UniProt Q88Z86, EC 2.7.7.23, 2.3.1.157
  alpha-D-glucosamine 1-phosphate + acetyl-CoA = N-acetyl-alpha-D-glucosamine 1-phosphate + CoA + H(+) [RHEA:13725]
  N-acetyl-alpha-D-glucosamine 1-phosphate + UTP + H(+) = UDP-N-acetyl-alpha-D-glucosamine + diphosphate [RHEA:13509]
  Cofactors: Mg(2+)
  Location: Cytoplasm
  Function: Catalyzes the last two sequential reactions in the de novo biosynthetic pathway for UDP-N-acetylglucosamine (UDP-GlcNAc). The C-terminal domain catalyzes the transfer of acetyl group from acetyl coenzyme A to glucosamine-1-phosphate (GlcN-1-P) to produce N-acetylglucosamine-1-phosphate (GlcNAc-1-P), which is converted into UDP-GlcNAc by the transfer of uridine 5-monophosphate (from uridine 5-triphosphate), a reaction catalyzed by the N-terminal domain.
  Evidence for the pathway: by sequence model

Sub-pathway: UDP-N-acetyl-alpha-D-glucosamine from N-acetyl-alpha-D-glucosamine 1-phosphate
Step 1 of 1: Bifunctional protein GlmU, gene glmU (lp_0467), UniProt Q88Z86, EC 2.7.7.23, 2.3.1.157
  alpha-D-glucosamine 1-phosphate + acetyl-CoA = N-acetyl-alpha-D-glucosamine 1-phosphate + CoA + H(+) [RHEA:13725]
  N-acetyl-alpha-D-glucosamine 1-phosphate + UTP + H(+) = UDP-N-acetyl-alpha-D-glucosamine + diphosphate [RHEA:13509]
  Cofactors: Mg(2+)
  Location: Cytoplasm
  Evidence for the pathway: by sequence model
